The Scorpion Toxin, Scoloptoxin (Scoloptoxin) Family (TC 8.B.26)

Transporter Classification Database family. Class 8: Accessory Factors Involved in Transport; subclass 8.B: Ribosomally synthesized protein/peptide toxins/agonists that target channels and carriers.

The Scoloptoxin family includes a number of peptide/protein toxins of vaious sized that bind to and inhibit various Na+ and K+ channels of the VIC superfamily (1.A.1). For example, κ-scoloptoxin, Ssm1a, inhibits voltage-gated potassium channel currents in DRG neurons with an IC50 of 44.2 nM and shows signs of neurotoxicity including twitching, paralysis, and body contractions (Yang et al. 2012), and the 47 aa centipede toxin, Ssd609, inhibits K+ currents by binding to KCNE1 (8.A.10.1.1), a single-span transmembrane auxiliary protein that modulates the voltage-gated potassium channel KCNQ1 (TC# 1.A.1.15.1 and 1.A.1.15.6). The KCNQ1/KCNE1 complex in cardiomyocytes exhibited slow activated potassium (Iks) currents (Sun et al. 2015). Another centipede toxin, SsmTx-I acts as a simple inhibitor or channel blocker rather than a gating modifier of at least 9 channels including Kv2.1 (TC# 1.A.1.2.11) (Chen et al. 2014). The high resolution structures of several of these toxins are known.